A lipid-related gene of Macaca mulatta (LIPID MAPS Proteome Database).

Similarity: Contains ACB (acyl-CoA-binding) domain.
GO function: fatty-acyl-CoA binding (IEA)
Domains: Acyl-CoA-binding protein, ACBP; FERM/acyl-CoA-binding protein, 3-helical bundle

Name of this entry: ACBD7, acyl-CoA binding domain containing 7 (Macaca mulatta).